FAB1B, phosphatidylinositol-3P 5-kinase-like (Arabidopsis thaliana)
============================================================

Lipid-related gene in the LIPID MAPS Proteome Database (LMP009666). Gene ID 820647. UniProt Q9LUM0.

Synonyms: FORMS APLOID AND BINUCLEATE CELLS 1B
Alternate names: phosphatidylinositol-3P 5-kinase-like
EC Number: 2.7.1.150
Summary: Encodes a protein that is predicted to act as a 1-phosphatidylinositol-3-phosphate (PtdIns3P) 5-kinase based on its homology to Fab1 from yeast. It contains an FYVE domain required for binding to PtdIns3P-containing membranes in yeast, as well as a Cpn60_TCP1 homology domain plus a kinase domain. fab1a/fab1b pollen grains not viable and have defective vacuolar organization.
Catalytic Activity: ATP + 1-phosphatidyl-1D-myo-inositol 3- phosphate = ADP + 1-phosphatidyl-1D-myo-inositol 3,5-bisphosphate.
Cofactor: Name=Mg(2+); Xref=ChEBI:CHEBI:18420; Evidence={ECO:0000250}; Name=Mn(2+); Xref=ChEBI:CHEBI:29035; Evidence={ECO:0000250};
Disruption Phenotype: Leaf-curling phenotype. Root growth inhibition, root gravitropic response, and hyposensitivity to exogenous auxin. Fab1a and fab1b double mutant displays an abnormal vacuolar phenotype late in pollen development leading to inviable pollen (PubMed:19846542). {ECO:0000269 PubMed:19846542, ECO:0000269 PubMed:21173023, ECO:0000269 PubMed:21412048}.
Function: The PI(3,5)P2 regulatory complex regulates both the synthesis and turnover of phosphatidylinositol 3,5-bisphosphate (PtdIns(3,5)P2). Catalyzes the phosphorylation of phosphatidylinositol 3-phosphate on the fifth hydroxyl of the myo- inositol ring, to form phosphatidylinositol 3,5-bisphosphate (By similarity). Plays an important role in maintenance of endomembrane homeostasis including endocytosis, vacuole formation, and vacuolar acidification processes. Required for development of viable pollen. Might mediate recycling of auxin transporters. {ECO:0000250, ECO:0000269 PubMed:19846542, ECO:0000269 PubMed:21173023, ECO:0000269 PubMed:21412048}.
Similarity: Contains 1 FYVE-type zinc finger. {ECO:0000255 PROSITE-ProRule:PRU00091}.
Similarity: Contains 1 PIPK domain. {ECO:0000255 PROSITE- ProRule:PRU00781}.
Subcellular Location: Endosome membrane {ECO:0000269 PubMed:21173023}; Peripheral membrane protein {ECO:0000269 PubMed:21173023}.
Subunit: Component of the PI(3,5)P2 regulatory complex at least composed of ATG18, SAC/FIG4, FAB1 and VAC14. {ECO:0000250}.
Tissue Specificity: Ubiquitous with highest expression levels in the root hair zone, pollen, and stamens. {ECO:0000269 PubMed:19846542}.
KEGG pathways: Inositol phosphate metabolism; Phagosome
Reactome pathways: Synthesis of PIPs at the early endosome membrane; Synthesis of PIPs at the late endosome membrane
GO function: 1-phosphatidylinositol-3-phosphate 5-kinase activity (IGI); ATP binding (IEA); metal ion binding (IEA)
GO process: cellular protein metabolic process (IEA); endomembrane system organization (IGI); phosphatidylinositol phosphorylation (IGI); pollen development (IGI); stomatal closure (IMP); vacuole organization (IGI)
GO component: endosome (IDA); membrane (IEA); mitochondrion (IDA)
Domains: Chaperonin Cpn60/TCP-1; FYVE zinc finger; GroEL-like apical domain; Phosphatidylinositol-4-phosphate 5-kinase, C-terminal; Phosphatidylinositol-4-phosphate 5-kinase, N-terminal domain; Phosphatidylinositol-4-phosphate 5-kinase, core; Zinc finger, FYVE-related; Zinc finger, FYVE/PHD-type; Zinc finger, RING/FYVE/PHD-type